2,4-dihydroxy-N-(4-hydroxyphenyl)benzamide
Homo sapiens, Comparative Toxicogenomics Database, MeSH C585912

2,4-dihydroxy-N-(4-hydroxyphenyl)benzamide results in decreased expression of mRNA:
- NOS2, PTGS2, TNF (PMID 24144632)

Effects on cell and tissue processes:
- 2,4-dihydroxy-N-(4-hydroxyphenyl)benzamide affects negative regulation of tumor necrosis factor production, in Macrophages, Cell Line, Tumor (PMID 24144632)
- 2,4-dihydroxy-N-(4-hydroxyphenyl)benzamide results in decreased nitric oxide production involved in inflammatory response, in Macrophages, Cell Line, Tumor (PMID 24144632)
- 2,4-dihydroxy-N-(4-hydroxyphenyl)benzamide results in decreased prostaglandin production involved in inflammatory response, in Macrophages, Cell Line, Tumor (PMID 24144632)
